7,8-Dihydroxanthopterin
KEGG compound C21065

## Properties
  Formula: C6H7N5O2
  Exact mass: 181.0600
  Mol weight: 181.15

## Reactions
  7,8-Dihydroneopterin + Oxygen <=> 7,8-Dihydroxanthopterin + Formate + Glycolaldehyde (R11037, EC 1.13.11.81)

## Pathways
  Folate biosynthesis (map00790)

## Cross-references
  PubChem: 295369327
